Organism: Arabidopsis thaliana

Components:
nickel(2+) (CHEBI:49786), 2 copies
UREG (Urease accessory protein G, UniProt O64700)
URED (Urease accessory protein D, UniProt Q7Y0S0)
URE (Urease, UniProt Q9SR52)
UREF (Urease accessory protein F, UniProt Q9XHZ3)

EC: 3.5.1.5
Evidence: biological system reconstruction evidence based on inference from background scientific knowledge used in manual assertion (ECO:0005547)
References: PMID 28710280, PMID 23539618, PMID 16244137

Complex: Urease activation complex
Complex Portal accession: CPX-1296

Facilitates the activation of urease. Involves the channeling of two nickel ions into the active site of urease. UREG is crucial for nickel delivery during urease activation.

Properties: Two highly conserved, N-terminal HXH motifs of UREG are responsible for Ni2+ binding and urease activation. UREG requires an interface of URED and UREF for binding to the complex.

Gene Ontology: urea catabolic process (GO:0043419); urease activator activity (GO:0018237); urease activator complex (GO:0150006)